# Ovarian granulosa cells
Organism: Homo sapiens
Source: UniProt tissue, tissue

Members (4):
1. BEX3, FSHR, GDF9, TAF4B